MNXR146484: reaction in the MetaNetX namespace

Reaction: CMP (MNXM1103302) + GD1c (MNXM738012) = CMP-N-acetylneuraminate (MNXM728327) + GM1b (MNXM735780)
Not balanced or not checked.

The same reaction in each source database:
- KEGG R05958: CMP-N-acetylneuraminate + GM1b <=> CMP + GD1c
